Organisms with evidence: Solanum habrochaites, Solanum pennellii, Solanum habrochaites, Solanum habrochaites, Solanum habrochaites, Solanum habrochaites
Source: PlantCyc 17.0

Reaction steps (part 1 of 2):
1. 4-(3-methylbutanoyl)sucrose + 2-methylbutanoyl-CoA => 3-(2-methylbutanoyl)-4-(3-methylbutanoyl)sucrose + coenzyme A (EC 2.3.1)
   enzyme: sucrose 4-isovalerate-3-O-2-methyl-butyryltransferase [Solanum pennellii], encoded by ASAT2; evidence: PMID 16616872, 26715757. Note: Using an genomic approach potential acyltransferases of the BAHD family have been identified in the genome of Solanum lycopsersicum presumed to be able decorating the backbone of sucrose. The orthologous gene to the Solanum lycopersicum ASAT2 encoded acyltransferase in Solanum pennellii, also referred to as ASAT2, has an amino acid identity of 95.1% to ASAT2 from Solanum lycopersicum. However, the acyltransferase ASAT2 from Solanum penellii exhibited only very low catalytic activities with sucrose-4-isovalerate and the various acyl-CoA's such as isovaleryl-CoA, isobutanoyl-CoA, 2-methylbutanoyl-CoA, decanoyl-CoA and lauroyl-CoA to form the respective sucrose-3,4-diisovalerate, sucrose-3-isobutanoyl-4-isovalerate, sucrose-3-decanoyl-4-isovalerate, sucrose-3-lauroyl-4-isovalerate and sucrose-3-(2-methyl)butyryl-4-isovalerate. Transgenic plant experiments crossing ASAT2 mutants, the Solanum pennellii ASAT2 and the ASAT2 gene of Solanum lycopersicum revealed the recessive nature of ASAT2 in Solanum pennellii. Nevertheless, mRNA of ASAT2 accumulates in I/IV-trichomes of Solanum pennellii showing the high expression of the respective ASAT2.
   enzyme: sucrose 4-isovalerate-3-O-2-methyl-butyryltransferase [Solanum lycopersicum], encoded by ASAT2; evidence: PMID 16616872, 26715757. Note: 92 genes presumably encoding for acyltransferases of the BAHD family have been identified in the genome of Solanum lycopsersicum potentially able to decorate the backbone of sucrose. Those specialized acylsucrose metabolites are found in abundance in trichomes of members of the Solanaceae family. Strong candidate genes have been silenced in RNAi transformed Solanum lycopersicum plants. The subsequent metabolic profiling revealed that the ASAT2 encoded protein from Solanum lycopsersicum was able to use monoacylated metabolites produced by the ASAT1 encoded acyltransferase, to utilize various acyl-CoA's for further acylation. The ASAT2 encoded protein was heterologously expressed in E. coli, purified to homogeneity and subjected to biochemical assays to determine catalytic properties and substrate specificities. Using the recombinant ASAT2 acyltransferase of Solanum lycopersicum and sucrose-4-isovalerate as substrate demonstrated the ability of the enzyme to efficiently use short and long chain acyl-CoA's. With the exception of the acyl donor isovaleryl-CoA which only generated negligible amounts of sucrose-3,4-diisovalerate, the ASAT2 encoded acyltransferase readily acylated the 3-position of the pyranose moiety of sucrose-4-isovalerate and formed sucrose-3-isobutanoyl-4-isovalerate with isobutanoyl-CoA, sucrose-3-decanoyl-4-isovalerate with 2-methylbutanoyl-CoA, sucrose-3-lauroyl-4-isovalerate with decanoyl-CoA and sucrose-3-(2-methyl)butyryl-4-isovalerate with lauroyl-CoA. As previously shown for ASAT1, the ASAT2 encoded protein was also inhibited by increasing concentration of the long-chain acyl-CoA lauroyl-CoA. In addition, functional complementation of introgression mutants with the ASAT2 gene restored the metabolic profile of Solanum lycopsersicum and confirmed the function of the ASAT2 encoded protein as 3-O-acyltransferase participating in the biosynthesis of a variety of oligo-acylsucroses. The function of the ASAT2 encoded acyltransferase was also shown in an in vitro experiment where all four acyltransferases (ASAT1-4) are in the mix and act simultaneously on sucrose and various acyl-CoA's producing the main acylsucrose metabolites found in Solanum lycopersicum. The substrate specificity of the ASAT2 enzyme has been shown to be dependent on two amino acid residues in the vicinity of the putative acyl-CoA-binding pocket, i.e. Val/Phe408 which strongly determined whether or not isovaleryl-CoA is used as acyl donor and Leu43 which governed the use of 2-methylbutanoyl-CoA as acyl donor. The mRNA of ASAT2 has been shown by to accumulate in the I/IV-trichomes, the presumed place of production of acylsugars in Solanum lycopersicum. The tip cells of I/IV-trichomes also highly expressed GFP (green fluorescent protein)-β-glucuronidase (GFP-GUS) reporter genes associated with ASAT2 confirming the cellular location of the enzyme.
2. 3-(2-methylbutanoyl)-4-(3-methylbutanoyl)sucrose + 3-methylbutanoyl-CoA => 3-(2-methylbutanoyl)-3',4-di(3-methylbutanoyl)sucrose + coenzyme A (EC 2.3.1)
   enzyme: sucrose 3-(2-methyl)butyryl-4-isovaleroyl-3'-isovaleroyltransferase [Solanum lycopersicum], encoded by ASAT3; evidence: PMID 16616872, 25862303, 26715757. Note: A forward genetic screen of the cultivated Solanum lycopersicum M82 and introgression lines of Solanum lycopersicum M82 and Solanum pennellii LA0716 allowed to identify the acyltransferase (ASAT3) of the BAHD family located on chromosome 11 which is able to decorate the backbone of sucrose at the 3'-position of the furanose moiety. The orthologous gene to the Solanum lycopersicum ASAT3 encoded acyltransferase in Solanum pennellii, also referred to as ASAT3, has an altered activity and is unable to acylate any position of the furanose ring. The gene ASAT3 encoding the 3'-O-acyltransferase was highly expressed in trichomes of type I/IV which was verified by RT-PCR and a green fluorescent protein-β-glucuronidase (GFP-GUS) fusion protein. The molecular function of the ASAT3 encoded protein was demonstrated in various ways. RNAi silenced plants of Solanum lycopersicum with gradually reduced ASAT3 expression and subsequent metabolic profiling revealed a strong reduction of the overall acylsucrose production and acylsucroses lacking the acylation at the furanose 3'-position. The introduction of the ASAT3 gene in introgression lines of Solanum lycopersicum and Solanum pennellii restored both the quantity and diversity of acylsucroses bearing acylgroups at the 3'-position of furanose similar to the metabolic profile found in the cultivated Solanum lycopsersicum M82 species. Finally, recombinant proteins generated by expressing ASAT3 in E. coli showed the capability to acylate diacylsucroses at the 3'-position of furanose with isovaleryl-CoA forming sucrose-3-decanoyl-4-isoveleroyl-3'-isovalerate from sucrose-3-decanoyl-4-isovalerate, sucrose-3-isobutanoyl-4-isovaleroyl-3'-isovalerate from sucrose-3-isobutanoyl-4-isovalerate, sucrose-3-lauroyl-4-isovaleroyl-3'-isovalerate from sucrose-3-lauroyl-4-isovalerate and sucrose-3-(2-methyl)butyryl-4-isovaleroyl-3'-isovalerate from sucrose-3-(2-methyl)butyryl-4-isovalerate. Investigation of products obtained with Solanum lycopersicum ASAT3, various acyl-CoA's and sucrose-3-lauroyl-4-isovalerate also showed that sucrose 3-lauroyl-4-isovaleroyl-3'-acetate, sucrose 3-lauroyl-4-isovaleroyl-3'-isobutyrate and sucrose 3-lauroyl-4-isovaleroyl-3'-(2-methyl)butyrate were formed. However, the collision-induced dissociation mass spectrometry used for product identification does not provide information about where acyl groups specifically bind on the sucrose frame and remains to be verified. In addition, in vitro experiments with all four acyltransferases (ASAT1-4) in the assay showed that the respective enzymes act in a determined order on sucrose when fed with various acyl-CoA's and produce the main acylsucrose metabolites found in Solanum lycopersicum M82.
   enzyme: sucrose 3-(2-methyl)butyryl-4-isovaleroyl-3'-isovaleroyltransferase, encoded by ASAT3-P; evidence: PMID 25862303. Note: A number of ASAT3-like genes have been identified in the genome of Solanum habrochaites in various accessions indicating that the encoded acyltransferases are responsible for the diversity of acylsucroses with a broad scope of acylation pattern in the furanose moiety of the sucrose backbone [PMID 23054567, 25862303]. The accession 1777 of Solanum habrochaites expressed two ASAT3 genes, one which fell in a gene cluster of a phylogenetic tree characterized by primarily pyranose (P) acylation, i.e. ASAT3-P and one (ASAT3-F) which was able to decorate the furanose (F) moiety in the diverse acylsucroses found in this species. The molecular function of the ASAT3-P gene encoding protein was investigated in in vitro assays with recombinant enzyme purified from the heterologous host E. coli. It could be shown that ASAT3-P was able to acylate the 2-position of the pyranose ring of sucrose-4-isovalerate using isovaleryl-CoA as acyl donor forming sucrose-2,4-diisovalerate in the process. Furthermore, it appears that the ASAT3-P enzyme of the accession 1777 expresses probably an double activity by subsequent acylation of sucrose-3-(2-methyl)butyryl-4-isovalerate with isovaleryl-CoA generating sucrose-3-(2-methyl)butyryl-4-isovaleroyl-3'-isovalerate and, using the same acyl donor, to form sucrose-3-(2-methyl)butyryl-4-isovaleroyl-1'-isovaleroyl-3'-isovalerate from sucrose-3-(2-methyl)butyryl-4-isovaleroyl-3'-isovalerate.
   enzyme: sucrose 3-(2-methyl)butyryl-4-isovaleroyl-3'-isovaleroyltransferase, encoded by ASAT3-P; evidence: PMID 25862303. Note: A number of ASAT3-like genes have been identified in the genome of Solanum habrochaites in various accessions assumed to be responsible for giving rise to a multitude of acylsucroses with diverse acylation of the furanose moiety of the sucrose backbone [PMID 23054567, 25862303]. The accession 2098 of Solanum habrochaites expressed a ASAT3 gene which fell in a gene cluster of a phylogenetic tree characterized by primarily pyranose (P) acylation, but was also able to decorate the furanose (F) moiety in the diverse acylsucroses found in this species. The molecular function of the ASAT3-P gene encoding protein was investigated in vitro with recombinant enzyme purified from the heterologous host E. coli. It could be shown that ASAT3-P was able to acylate the 2-position of the pyranose ring of sucrose-4-isovalerate using isovaleryl-CoA as acyl donor forming sucrose-2,4-diisovalerate in the process. Furthermore, it appears that the ASAT3-P enzyme expresses probably an double activity by subsequent acylation of sucrose-3-(2-methyl)butyryl-4-isovalerate with isovaleryl-CoA generating sucrose-3-(2-methyl)butyryl-4-isovaleroyl-3'-isovalerate and, using the same acyl donor, to form sucrose-3-(2-methyl)butyryl-4-isovaleroyl-1'-isovaleroyl-3'-isovalerate from sucrose-3-(2-methyl)butyryl-4-isovaleroyl-3'-isovalerate.
   enzyme: sucrose 3-(2-methyl)butyryl-4-isovaleroyl-3'-isovaleroyltransferase, encoded by ASAT3-F; evidence: PMID 25862303. Note: The genome of Solanum habrochaites contains multiple ASAT3-like proteins in various accessions of this species which is assumed to be responsible for giving rise to the observed diversity of acylsucroses with respect to the acyl decoration of furanose [PMID 23054567, 25862303]. The accession 2861 of Solanum habrochaites expressed two ASAT3 genes, one which fell in a gene cluster of a phylogenetic tree characterized by primarily pyranose (P) acylation, i.e. ASAT3-P and one (ASAT3-F) which was able to decorate the furanose (F) moiety in the diverse acylsucroses found in this species. The molecular function of the ASAT3-F gene encoding protein from the Solanum habrochaites 2861 accession was investigated in vitro with recombinant enzyme purified from the heterologous host E. coli. It could be shown that ASAT3-F was able to acylate the furanose 3'-position of sucrose-3-(2-methyl)butyryl-4-isovalerate using isovaleryl-CoA as acyl donor forming sucrose-3-(2-methyl)butyryl-4-isovaleroyl-3'-isovalerate in the process.
   enzyme: sucrose 3-(2-methyl)butyryl-4-isovaleroyl-3'-isovaleroyltransferase, encoded by ASAT3-F; evidence: PMID 25862303. Note: A number of ASAT3-like genes have been identified in the genome of Solanum habrochaites in various accessions indicating that the encoded acyltransferases are responsible for the diversity of acylsucroses with a broad scope of acylation pattern in the furanose moiety of the sucrose backbone [PMID 23054567, 25862303]. The accession 1777 of Solanum habrochaites expressed two ASAT3 genes, one which fell in a gene cluster of a phylogenetic tree characterized by primarily pyranose (P) acylation, i.e. ASAT3-P and one (ASAT3-F) which was able to decorate the furanose (F) moiety in the diverse acylsucroses found in this species. The molecular function of the ASAT3-F gene encoding protein was investigated in in vitro assays with recombinant enzyme purified from the heterologous host E. coli. It could be shown that ASAT3-F was able to acylate the furanose 3'-position of sucrose-3-(2-methyl)butyryl-4-isovalerate using isovaleryl-CoA as acyl donor forming sucrose-3-(2-methyl)butyryl-4-isovaleroyl-3'-isovalerate in the process. Furthermore, the ASAT3-F encoded protein of the accession 1777 also utilized lauroyl-CoA as acyl donor and fenerated sucrose-3-(2-methyl)butyryl-4-isovaleroyl-3'-laurate from sucrose-3-(2-methyl)butyryl-4-isovalerate. The ASAT3-F encoded protein from Solanum habrochaites accession 1777 was substrate inhibited by lauroyl-CoA (Ki = 5.5 uM) whereas isovaleryl-CoA did not inhibit the respective acylation reaction.
   enzyme: sucrose 3-(2-methyl)butyryl-4-isovaleroyl-3'-isovaleroyltransferase, encoded by ASAT3-F; inhibited by 3-methylbutanoyl-CoA; evidence: PMID 25862303. Note: The genome of Solanum habrochaites has been shown to contain a number of ASAT3-like proteins in various accessions of this species which most likely contributes to the observed diversity of acylsucroses, which is especially manifested in the acyl decoration of furanose moiety of the sucrose scaffold [PMID 23054567, 25862303]. The accession 1731 of Solanum habrochaites expressed two ASAT3 genes, one which fell in a gene cluster of a phylogenetic tree characterized by primarily pyranose (P) acylation, i.e. ASAT3-P and one (ASAT3-F) which was responsible for acylating the furanose (F) moiety in the diverse acylsucroses found in this species. The molecular function of the ASAT3-F gene encoding protein from the Solanum habrochaites 1731 accession was characterized in in vitro assays. The ASAT3-F gene was expressed in E. coli, purified and subjected to biochemical assays to determine substrate specificity. It could be shown that ASAT3-F was able to both acylate the furanose 3'-position of the pyranose ring of sucrose-3-(2-methyl)butyryl-4-isovalerate with either isovaleryl-CoA as acyl donor forming sucrose-3-(2-methyl)butyryl-4-isovaleroyl-3'-isovalerate, or lauroyl-CoA generating sucrose-3-(2-methyl)butyryl-4-isovaleroyl-3'-laurate in the process. The ASAT3-F encoded protein from Solanum habrochaites accession 1731 was substrate inhibited by both lauroyl-CoA (Ki = 5.2 uM) and isovaleryl-CoA (Ki = 250 uM).
3. 3-(2-methylbutanoyl)-3',4-di(3-methylbutanoyl)sucrose + 3-methylbutanoyl-CoA => 3-(2-methylbutanoyl)-3',4,6'-tri(3-methylbutanoyl)sucrose + coenzyme A (EC 2.3.1)
   enzyme: sucrose 3-(2-methyl)butyryl-4-isovaleroyl-3'-isovaleroyl-6'-isovaleroyltransferase, encoded by ASAT3-P; evidence: PMID 25862303. Note: A number of ASAT3-like genes have been identified in the genome of Solanum habrochaites in various accessions indicating that the encoded acyltransferases are responsible for the diversity of acylsucroses with a broad scope of acylation pattern in the furanose moiety of the sucrose backbone [PMID 23054567, 25862303]. The accession 1777 of Solanum habrochaites expressed two ASAT3 genes, one which fell in a gene cluster of a phylogenetic tree characterized by primarily pyranose (P) acylation, i.e. ASAT3-P and one (ASAT3-F) which was able to decorate the furanose (F) moiety in the diverse acylsucroses found in this species. The molecular function of the ASAT3-P gene encoding protein was investigated in in vitro assays with recombinant enzyme purified from the heterologous host E. coli. It could be shown that ASAT3-P was able to acylate the 2-position of the pyranose ring of sucrose-4-isovalerate using isovaleryl-CoA as acyl donor forming sucrose-2,4-diisovalerate in the process. Furthermore, it appears that the ASAT3-P enzyme of the accession 1777 expresses probably an double activity by subsequent acylation of sucrose-3-(2-methyl)butyryl-4-isovalerate with isovaleryl-CoA generating sucrose-3-(2-methyl)butyryl-4-isovaleroyl-3'-isovalerate and, using the same acyl donor, to form sucrose-3-(2-methyl)butyryl-4-isovaleroyl-1'-isovaleroyl-3'-isovalerate from sucrose-3-(2-methyl)butyryl-4-isovaleroyl-3'-isovalerate.
   enzyme: sucrose 3-(2-methyl)butyryl-4-isovaleroyl-3'-isovaleroyl-6'-isovaleroyltransferase, encoded by ASAT3-P; evidence: PMID 25862303. Note: A number of ASAT3-like genes have been identified in the genome of Solanum habrochaites in various accessions assumed to be responsible for giving rise to a multitude of acylsucroses with diverse acylation of the furanose moiety of the sucrose backbone [PMID 23054567, 25862303]. The accession 2098 of Solanum habrochaites expressed a ASAT3 gene which fell in a gene cluster of a phylogenetic tree characterized by primarily pyranose (P) acylation, but was also able to decorate the furanose (F) moiety in the diverse acylsucroses found in this species. The molecular function of the ASAT3-P gene encoding protein was investigated in vitro with recombinant enzyme purified from the heterologous host E. coli. It could be shown that ASAT3-P was able to acylate the 2-position of the pyranose ring of sucrose-4-isovalerate using isovaleryl-CoA as acyl donor forming sucrose-2,4-diisovalerate in the process. Furthermore, it appears that the ASAT3-P enzyme expresses probably an double activity by subsequent acylation of sucrose-3-(2-methyl)butyryl-4-isovalerate with isovaleryl-CoA generating sucrose-3-(2-methyl)butyryl-4-isovaleroyl-3'-isovalerate and, using the same acyl donor, to form sucrose-3-(2-methyl)butyryl-4-isovaleroyl-1'-isovaleroyl-3'-isovalerate from sucrose-3-(2-methyl)butyryl-4-isovaleroyl-3'-isovalerate.

This is the pathway superpathway of acylsucrose biosynthesis (wild tomato) (part 1 of 2)

Identifier: PWY18C3-17
Pathway class: Acylsugar biosynthesis
Sub-pathways: acylsucrose biosynthesis (Solanum habrochaites); acylsucrose biosynthesis (Solanum pennellii)
Linked pathways: 2-isobutanoyl-4-(3-methylbutanoyl)sucrose -> 2,3,4-triacylsucroses; 2,4-di(3-methylbutanoyl)sucrose -> 2,3,4-triacylsucroses; sucrose -> sucrose biosynthesis II -> sucrose biosynthesis I (from photosynthesis)
Expected taxonomic range: Solanaceae
References: PMID 2652002, 11607435, 18931142, 21098679, 18807203, 21068365, 21518882, 21275647, 23054567, 25862303, 20113441

Summary:
The nightshade family is known to produce unusual, specialized metabolites in glandular trichomes [PMID 21098679], which are secreted onto surfaces of leaves, stems and flowers and may serve as a defense against herbivore attacks [PMID 2652002]. Such specialized metabolites are sugar derivatives, specifically acylsugars which are specialized compounds comprised of either a glucose backbone, i.e. acylglucoses [PMID 11607435] or a sucrose scaffold, i.e. acylsucroses which are decorated with acyl groups of varying length and structure [PMID 18931142]. Wild tomato species have been shown to possess a greater diversity in the acylation pattern of those sugar frameworks than cultivated tomatoes [PMID 21098679]. The diversity is most strikingly in Solanum habrochaites (see acylsucrose biosynthesis (Solanum habrochaites)) [PMID 23054567] but also Solanum pennellii acylsucroses (see acylsucrose biosynthesis (Solanum pennellii)) deviate remarkably from the acylation pattern observed in cultivated species of tomato (compare with superpathway of acylsucrose biosynthesis (cultivated tomato)). Research on acylsugars and their role in the life cycle of members of the Solanaceae is ongoing but broad-spectrum insecticidal properties [PMID 18807203] have been reported which include interactions with phytohormones [PMID 21068365], interferece with feeding behavior of pests and attracting predators of feeding pest larvae [PMID 21518882]. Acylsugars also have received attention because of serving in the food, cosmetic and pharmaceutical industries as non-hazardous additives. Plants have developed dynamic and complex metabolic networks producing a tremendous amount of specialized metabolites [PMID 21275647] which are paramount for the chemical diversity of compounds involved in plant defense and communication/signaling pathways. The high variation in the acylation pattern of acylsucroses in wild species of tomato is another example for the phenomenon of flexible biochemistry in plants. It is an interesting finding that the acylation pattern in Solanum habrochaites is strongly correlated with the geographic location of this plant [PMID 23054567]. For instance, the furanose moiety of the sucrose frame in Solanum habrochaites was either not acylated (northern accessions), contained a single short (C4-C5) or long acyl (C10-C12) chain or even accommodated two short acyl chains (southern accessions). The reason for the high variability of acylsucroses in the species is the existence of various ASAT3-like [PMID 25862303] and ASAT4-like [PMID 23054567] sequences which encode for acyltransferases with different substrate specificities in various accession lines of Solanum habrochaites. In addition, the existence of an ASAT4 gene encoding a functional acetyltransferase in Solanum habrochaites divides C-2 bearing acylsugars in southern areas (supercluster 1) from the C-2 lacking acylsugars from accession in northern areas of Peru and Ecuador (supercluster 2) [PMID 23054567]. In contrary to Solanum habrochaites all acylsucroses found in Solanum pennellii lack furanose acylation which is attributed to an ASAT3 like gene encoding a acyltransferase which instead of acylating the 3'-ring position of furanose decorates the 2-position of the pyranose moiety. In vitro assays with purified recombinant ASAT3 protein demonstrated the inability of this enzyme to accept diacylsucrose metabolites as substrates. Instead, monoacylated sucrose such as sucrose-4-isovalerate was accepted [PMID 25862303]. Moreover, the results of the assays did correspond with the in vivo identified metabolites in Solanum pennellii which were shown to be not acylated on the furanose moiety and did not have a acetyl group associated to the C-2 position of the pyranose ring [PMID 20113441].
